MNXR170220: reaction in the MetaNetX namespace

Reaction: cytidine(49) in tRNA precursor + S-adenosyl-L-methionine = 5-methylcytidine(49) in tRNA precursor + S-adenosyl-L-homocysteine
Not balanced or not checked.
Compounds:
- cytidine(49) in tRNA precursor (MNXM1090738; rheaG:13804)
- S-adenosyl-L-methionine (MNXM1363767; chebi:59789), C15H23N6O5S, charge 1, SMILES C[S+](CC[C@H]([NH3+])C(=O)[O-])C[C@H]1O[C@@H](N2C=NC3=C2N=CN=C3N)[C@H](O)[C@@H]1O
- 5-methylcytidine(49) in tRNA precursor (MNXM1090739; rheaG:13805)
- S-adenosyl-L-homocysteine (MNXM1102167; chebi:57856), C14H20N6O5S, charge 0, SMILES NC1=NC=NC2=C1N=CN2[C@@H]1O[C@H](CSCC[C@H]([NH3+])C(=O)[O-])[C@@H](O)[C@H]1O

The same reaction in each source database:
- Rhea 54140: cytidine(49) in tRNA precursor + S-adenosyl-L-methionine = 5-methylcytidine(49) in tRNA precursor + S-adenosyl-L-homocysteine + H(+)
